mir214a (ZFIN:ZDB-MIRNAG-041217-8)
Organism: Danio rerio
Type: Gene Ontology causal activity model

Annotated activities:
- mir214a has mRNA binding [direct assay: PMID 17220889]
- mir214a acts causally upstream of or within somitogenesis [mutant phenotype: PMID 17220889]
- mir214a acts causally upstream of or within muscle cell differentiation [mutant phenotype: PMID 17220889]
- mir214a acts causally upstream of or within miRNA-mediated post-transcriptional gene silencing [genetic interaction: PMID 17220889]
Other statements:
- mir214a has no recorded location [no data found: GO_REF:0000015]